NrdR regulon
Geobacter lovleyi SZ, RegPrecise 3

Biological process: Deoxyribonucleotide biosynthesis
Effector: Deoxyribonucleotides
Regulator family: NrdR
Regulator locus tag: Glov_1748
Regulog: NrdR - Desulfuromonadales
Regulator type: Transcription factor
Regulation mode: repressor
Size: 4 genes in 2 operons
Method: comparative genomics reconstruction; positions are relative to the first gene's start codon

Regulated operons:
- nrdJ. Sites: CACATATATGTTGTGG at -140 (score 4.9); GCACAAAATGTTGTGA at -108 (score 4.8). Genes: nrdJ (Glov_2318): Ribonucleotide reductase of class II (coenzyme B12-dependent) (EC 1.17.4.1).
- nrdD-Glov_1780-nrdG. Sites: ACTCTATATCTTGTGT at -387 (score 4.7); CCACAACATATTCTGC at -355 (score 4.6). Genes: nrdD (Glov_1779): Ribonucleotide reductase of class III (anaerobic), large subunit (EC 1.17.4.2); Glov_1780: hypothetical protein; nrdG (Glov_1781): Ribonucleotide reductase of class III (anaerobic), activating protein (EC 1.97.1.4).
